Capsaicin
Sus scrofa, Comparative Toxicogenomics Database, MeSH D002211

Capsaicin results in increased secretion of protein:
- TAC1 (PMID 10766449)

Interactions in context:
- Capsaicin inhibits the reaction [ADCYAP1 protein alternative form results in decreased susceptibility to 15-Hydroxy-11 alpha,9 alpha-(epoxymethano)prosta-5,13-dienoic Acid] (PMID 14662737)

Effects on cell and tissue processes:
- Capsaicin results in increased regulation of blood pressure, in Cardiovascular System (PMID 19168246)
